Zur regulon
Brachybacterium faecium DSM 4810, RegPrecise 3

Biological process: Zinc homeostasis
Effector: Zinc ion, (Zn2+)
Regulator family: FUR
Regulator locus tag: Bfae_17110
Regulog: Zur - Micrococcineae
Regulator type: Transcription factor
Regulation mode: repressor
Size: 5 genes in 2 operons
Method: comparative genomics reconstruction; positions are relative to the first gene's start codon

Regulated operons:
Operon znuA-znuC-znuB-zur
  Site: TGGTGAGAATGATTGTCATGT at -8 (score 4.8)
  znuA (Bfae_17080): Zinc ABC transporter, periplasmic-binding protein ZnuA
  znuC (Bfae_17090): Zinc ABC transporter, ATP-binding protein ZnuC
  znuB (Bfae_17100): Zinc ABC transporter, inner membrane permease protein ZnuB
  zur (Bfae_17110): Zinc homeostasis transcriptional regulator Zur, Fur family
Operon AAur_1965
  Sites: AGATGCGAACGATTATCAGTA at -62 (score 5); TGATGAGAACGGTTTTCATGA at -17 (score 5.4)
  AAur_1965 (Bfae_30770): WD40/YVTN repeat-like-containing domain
